Targeting Breast Cancer-Derived Stem Cells by Dietary Phytochemicals: A Strategy for Cancer Prevention and Treatment
Targeting Breast Cancer-Derived Stem Cells by Dietary Phytochemicals: A Strategy for Cancer Prevention and Treatment. Kumari Sunita Prajapati, et al. Cancers (Basel). 2022 Jun;14(12):2864. PMC9221436, F4

Luminal A-derived breast cancer stemness/self-renewal inhibiting potential of various dietary phytochemicals including Withaferin A, Ginsenoside Rg3 (GRg3), Pterostilbene, Hisperidin, and Pristimerin. The phytochemicals target Notch signaling, Wnt, hypoxia, NF-ҡB, and Akt pathways involved in the maintenance of stemness and self-renewal. Withaferin A reduces the mammosphere formation in luminal A breast cancer cells by modulating the expression of Sox2, c-MYC, and CD44 via targeting Notch signaling pathway. Pterostilbene inhibits NF-κB, vimentin, and Twist1, and elevated E-cadherin expression. Ginsenoside Rg3 inhibits the nuclear translocation of HIF-1α, Sox-2, and Bmi-1 marker expression via targeting hypoxia and PI3K/Akt signaling pathway. Pristimerin mediated modulation of autophagy and degradation of LRP6, a Wnt co-receptor of Wnt signaling pathway and the expression of stemness markers. Hesperidin arrest cell progression at G0/G1 phase by targeting cyclin D1. Hesperidin modulates the expression of p21 and p53 in luminal A-derived mammosphere. [KLF4—Kruppel-like factor 4, HIF-1α—Hypoxia inducing factor-1α, VEGFA—Vascular endothelial growth factor A, Hh—Hedgehog, PTCH1—Patched1, Smo—Smoothened, GLI1—Gli family zinc finger 1, Kinesin family member 7, FZ—Frizzled, TCF/LEF—T-Cell factor/Lymphoid enhance factor, IKB—Nuclear factor of kappa light polypeptide gene enhancer in B-cells inhibitor, mTOR—Mammalian target of rapamycin, PIP3—Phosphatidylinositol (3,4,5)-trisphosphate, PIP2—Phosphatidylinositol-4, 5-bisphosphate, PTEN—Phosphatase and tensin homolog, PI3K—Phosphoinositide 3-kinases, Akt—Protein kinase B, GREB—cAMP-response element binding protein, NICD—notch intracellular domain, HAT—Histone acetyltransferases; APH-1—anterior pharynx—defective 1, PSEN-Presenilin-1, NCSTN—Nicastrin, MDM2-Mouse double minute 2 homolog, Akt—Protein kinase B, SOX-2-(Sex determining region Y) box-2, Bmi-1—Polycomb protein complex, HIF-1α—Hypoxia inducing factor-1α, Wnt—Wingless/Integrated, LRP6—Low-density lipoprotein receptor-related protein 6, LC3-II—Light chain 3, NF-κB—Nuclear factor-kappa B, KLF4—Kruppel-like factor-4, AMPK—AMP-activated protein kinase, PI3K—Phosphoinositide-3-kinase, IL-6—Interleukin-6, mTOR—Mammalian target of rapamycin, P-gp—P-glycoprotein, YB-1—Y-binding protein 1, MDR—Multidrug resistance, AMP—Adenosine monophosphate, ADP—Adenosine diphosphate, PIP3—Phosphatidylinositol (3,4,5)-trisphosphate, PIP2—Phosphatidylinositol-4, 5-bisphosphate, PTEN—Phosphatase and tensin homolog, PI3K—Phosphoinositide 3-kinases, and Akt—Protein kinase B].

Automatic matches of the figure's words to Homo sapiens gene names (unchecked): KLF4, SOX2, CD44, TWIST1, CTNNB1, PTEN, MTOR, BMI1
